# Pradimicin C
KEGG compound C06786
Also called: Benanomicin B

Properties
Formula: C39H42N2O18
Exact mass: 826.2433
Mol weight: 826.75

Classification
Lipids > PK  Polyketides > PK13 Aromatic polyketides > PK1312 Other aromatic polyketides

Cross-references
CAS: 116249-66-2
PubChem: 9006
ChEBI: 8351
KNApSAcK: C00017595
